Organism: Homo sapiens

Complexes listed under this subunit:
CENP-T-W complex: CENPW, [this subunit] [CORUM; PMID 22304917]

Subunit: CENPT